MNXR196201: feruloyl-CoA:p-Coumaroyl-diketide-CoA C-feruloyltransferase (thioester-hydrolysing and decarboxylating)

Reaction: (E)-feruloyl-CoA (MNXM1369395) + p-Coumaroyl-diketide-CoA (MNXM1371626) + H2O (WATER) = demethoxycurcumin (MNXM1371659) + CO2 (MNXM13) + 4 H(+) (MNXM1) + 2 CoA (MNXM727276)
Mass and charge balanced.
Compounds:
- (E)-feruloyl-CoA (MNXM1369395; chebi:87305), C31H40N7O19P3S, charge -4, SMILES COC1=CC(/C=C/C(=O)SCCNC(=O)CCNC(=O)[C@H](O)C(C)(C)COP(=O)([O-])OP(=O)([O-])OC[C@H]2O[C@@H](N3C=NC4=C3N=CN=C4N)[C@H](O)[C@@H]2OP(=O)([O-])[O-])=CC=C1O
- p-Coumaroyl-diketide-CoA (MNXM1371626; keggC:C17740), C32H44N7O19P3S, charge 0, SMILES CC(C)(COP(=O)(O)OP(=O)(O)OC[C@H]1O[C@@H](N2C=NC3=C2N=CN=C3N)[C@H](O)[C@@H]1OP(=O)(O)O)[C@@H](O)C(=O)NCCC(=O)NCCSC(=O)CC(=O)/C=C/C1=CC=C(O)C=C1
- H2O (WATER; mnx:WATER), H2O, charge 0, SMILES [H]O[H]
- demethoxycurcumin (MNXM1371659; chebi:65737), C20H18O5, charge 0, SMILES COC1=CC(/C=C/C(=O)CC(=O)/C=C/C2=CC=C(O)C=C2)=CC=C1O
- CO2 (MNXM13; chebi:16526), CO2, charge 0, SMILES O=C=O
- H(+) (MNXM1; mnx:PROTON), H, charge 1, SMILES [H+]
- CoA (MNXM727276; chebi:57287), C21H32N7O16P3S, charge -4, SMILES CC(C)(COP(=O)([O-])OP(=O)([O-])OC[C@H]1O[C@@H](N2C=NC3=C2N=CN=C3N)[C@H](O)[C@@H]1OP(=O)([O-])[O-])[C@@H](O)C(=O)NCCC(=O)NCCS
EC numbers: 2.3.1.-; 2.3.1.217 (curcumin synthase)

The same reaction in each source database:
- ModelSEED rxn14284 (feruloyl-CoA:p-Coumaroyl-diketide-CoA C-feruloyltransferase (thioester-hydrolysing and decarboxylating); R08808; feruloyl-CoA:p-Coumaroyl-diketide-CoA C-feruloyltransferase(thioester-hydrolysing and decarboxylating)): H2O + Feruloyl-CoA + p-Coumaroyl-diketide-CoA = 2 CoA + CO2 + Demethoxycurcumin
